Carbon fixation in photosynthetic organisms in Saccharomyces cerevisiae S288C
Subsystem of Smallbone2013 - Yeast metabolic model with modular rate law (BioModels BIOMD0000000472), a genome-scale metabolic model of Saccharomyces cerevisiae S288C. It holds 5 reactions.
The model assigns no subsystems; reactions are grouped by the KEGG pathway of their KEGG reaction, so a group may be only a fragment of its pathway.

reaction | equation | compartment | EC | gene rule | PMID
L-alanine transaminase | L-glutamate + pyruvate ⇌ 2-oxoglutarate + L-alanine | cell | - | - | -
aspartate transaminase | L-glutamate + oxaloacetate ⇌ 2-oxoglutarate + L-aspartate | cell | - | - | -
malate dehydrogenase | (S)-malate + NAD ⇌ NADH + oxaloacetate | cell | - | - | -
phosphoglycerate kinase | 1,3-bisphospho-D-glycerate + ADP ⇌ 3-phosphoglycerate + ATP | cell | - | - | -
ribulose 5-phosphate 3-epimerase | D-xylulose 5-phosphate ⇌ D-ribulose 5-phosphate | cell | - | - | -